Ortholog: dopamine receptor D4
KEGG ortholog K04147
Symbol: DRD4

Pathways
- Neuroactive ligand-receptor interaction (map04080)
- Hormone signaling (map04081)
- Neuroactive ligand signaling (map04082)
- Dopaminergic synapse (map04728)

Diseases
- Attention deficit hyperactivity disorder (ADHD) (H01895)

Functional classification
- KEGG Orthology (KO) > Brite Hierarchies > Protein families: signaling and cellular processes > G protein-coupled receptors
- G protein-coupled receptors > Rhodopsin family > Biogenic amine > Dopamine

Genes in model organisms
- Homo sapiens (human): DRD4
- Mus musculus (house mouse): Drd4
- Rattus norvegicus (rat): Drd4
- Danio rerio (zebrafish): drd4a, drd4b, drd4-rs

Cross-references
- GO: 0001591

References
- Van Tol HH et al. Cloning of the gene for a human dopamine D4 receptor with high affinity for the antipsychotic clozapine. Nature 350:610-4 (1991) PMID:1840645
